Reaction: S-adenosyl-L-homocysteine (MNXM1102167) + methyl (-)-jasmonate (MNXM3660) = (S)-S-adenosyl-L-methionine (MNXM1363766) + jasmonate (MNXM733252)
Mass and charge balanced.
Compounds:
- S-adenosyl-L-homocysteine (MNXM1102167; chebi:57856), C14H20N6O5S, charge 0, SMILES NC1=NC=NC2=C1N=CN2[C@@H]1O[C@H](CSCC[C@H]([NH3+])C(=O)[O-])[C@@H](O)[C@H]1O
- methyl (-)-jasmonate (MNXM3660; chebi:15929), C13H20O3, charge 0, SMILES CC/C=C\C[C@H]1C(=O)CC[C@@H]1CC(=O)OC
- (S)-S-adenosyl-L-methionine (MNXM1363766; chebi:142094), C15H23N6O5S, charge 1, SMILES C[S@@+](CC[C@H]([NH3+])C(=O)[O-])C[C@H]1O[C@@H](N2C=NC3=C2N=CN=C3N)[C@H](O)[C@@H]1O
- jasmonate (MNXM733252; chebi:58431), C12H17O3, charge -1, SMILES CC/C=C\C[C@H]1C(=O)CC[C@@H]1CC(=O)[O-]

The same reaction in each source database:
- SABIO-RK: S-Adenosyl-L-methionine + (-)-Jasmonic acid = S-Adenosyl-L-homocysteine + Methyl jasmonate

Names: jasmonate O-methyltransferase
EC numbers: 2.1.1.141 (jasmonate O-methyltransferase)
Source identifiers: SABIO-RK 5352
MetaNetX MNXR195880
